Compound: (4S,7R)-4-Isopropenyl-7-methyl-2-oxo-oxepanone
KEGG compound C11414
Also called: 4-Isopropenyl-7-methyloxepan-2-one

## Properties
  Formula: C10H16O2
  Exact mass: 168.1150
  Mol weight: 168.23

## Reactions
  (1R,4S)-Iso-dihydrocarvone + NADPH + Oxygen + H+ <=> (4S,7R)-4-Isopropenyl-7-methyl-2-oxo-oxepanone + NADP+ + H2O (R06387, EC 1.14.13.105)
  (4S,7R)-4-Isopropenyl-7-methyl-2-oxo-oxepanone + H2O <=> (3S)-6-Hydroxy-3-isopropenyl-heptanoate (R06392, EC 3.1.1.83)

## Pathways
  Limonene and pinene degradation (map00903)
  Microbial metabolism in diverse environments (map01120)

## Classification
  Lipids > PR  Prenol lipids > PR01 Isoprenoids > PR0102 C10 isoprenoids (monoterpenes) > PR010209 Menthane monoterpenoids

## Cross-references
  PubChem: 13588
  LIPIDMAPS: LMPR0102090059
  NIKKAJI: J2.490.915H
